Pathway figure: Proposed pathway of arabinoxylan synthesis
Paper: Improving cereal grain carbohydrates for diet and health. Domenico Lafiandra, et al. J Cereal Sci. 2014 May;59(3):312-326. PMC4064937, F4

Caption: Proposed pathway of arabinoxylan synthesis. Key enzymes are in blue boxes. (For interpretation of the references to color in this figure legend, the reader is referred to the web version of this article.)
